Reaction: (6R)-10-formyltetrahydrofolate + ATP + 4 L-glutamate = H(+) + 10-formyltetrahydrofolate-[Glu](5) + ADP + phosphate + 3 H2O
Mass and charge balanced.
Compounds:
- (6R)-10-formyltetrahydrofolate (MNXM1102376; chebi:195366), C20H21N7O7, charge -2, SMILES NC1=NC2=C(N[C@@H](CN(C=O)C3=CC=C(C(=O)N[C@@H](CCC(=O)[O-])C(=O)[O-])C=C3)CN2)C(=O)N1
- ATP (MNXM3; chebi:30616), C10H12N5O13P3, charge -4, SMILES NC1=NC=NC2=C1N=CN2[C@@H]1O[C@H](COP(=O)([O-])OP(=O)([O-])OP(=O)([O-])[O-])[C@@H](O)[C@H]1O
- L-glutamate (MNXM741173; chebi:29985), C5H8NO4, charge -1, SMILES [NH3+][C@@H](CCC(=O)[O-])C(=O)[O-]
- H(+) (MNXM1; mnx:PROTON), H, charge 1, SMILES [H+]
- 10-formyltetrahydrofolate-[Glu](5) (MNXM3428; biggM:10fthf5glu), C40H45N11O19, charge -6, SMILES [H]/N=C1\N=C(O)C2=C(NCC(CN(C=O)C3=CC=C(C(=O)NC(CCC(=O)NC(CCC(=O)[O-])C(=O)NC(CCC(=O)[O-])C(=O)NC(CCC(=O)[O-])C(=O)NC(CCC(=O)[O-])C(=O)[O-])C(=O)[O-])C=C3)N2)N1
- ADP (MNXM40333; chebi:456216), C10H12N5O10P2, charge -3, SMILES NC1=NC=NC2=C1N=CN2[C@@H]1O[C@H](COP(=O)([O-])OP(=O)([O-])[O-])[C@@H](O)[C@H]1O
- phosphate (MNXM9; chebi:43474), HO4P, charge -2, SMILES [H]OP(=O)([O-])[O-]
- H2O (WATER; mnx:WATER), H2O, charge 0, SMILES [H]O[H]

The same reaction in each source database:
- BiGG: ADP C10H12N5O10P2 + H+ + 3 H2O H2O + Phosphate + 10-formyltetrahydrofolate-[Glu](5) = 10-Formyltetrahydrofolate + ATP C10H12N5O13P3 + 4 L-Glutamate
- BiGG: ADP C10H12N5O10P2 + 3 H2O H2O + H+ + Phosphate + 10-formyltetrahydrofolate-[Glu](5) = 10-Formyltetrahydrofolate + ATP C10H12N5O13P3 + 4 L-Glutamate
- VMH: 10-Formyltetrahydrofolate + ATP + 4 L-glutamate => 10-formyltetrahydrofolate-[Glu](5) + 3 Water + h + ADP + hydrogenphosphate
- VMH: 10-Formyltetrahydrofolate + 4 L-glutamate + ATP => 10-formyltetrahydrofolate-[Glu](5) + 3 Water + h + ADP + hydrogenphosphate

Names: Folylpolyglutamate Synthetase (10Fthf); Folylpolyglutamate Synthetase (10Fthf), Mitochondrial

Source identifiers: BiGG FPGS7_1, BiGG FPGS7m_1, VMH FPGS7, VMH FPGS7m
MetaNetX MNXR157464
